Relations of Homo sapiens LINC00871 in Comparative Toxicogenomics Database, through Pathway Commons

LINC00871 is affected by bisphenol A [PMID 31601247].